B3GNT6 (Homo sapiens): relations recorded in Comparative Toxicogenomics Database
Gene-to-gene relations here were derived automatically, often by joining two papers through a shared chemical. They need not mean that one gene acts on the other.

B3GNT6 has its expression controlled by ESR2 [PMID 20404318].
B3GNT6 is affected by 17beta-estradiol [PMID 20404318, 31614463]; Arsenic Trioxide [PMID 20458559]; CGP 52608 [PMID 28238834]; N(alpha)-methyl-L-tryptophan [PMID 31054353]; benzo[a]pyrene [PMID 27901495, 30157460]; disodium selenite [PMID 18175754]; mifepristone [PMID 17584828]; paracetamol [PMID 26690555, 33387578]; propanal [PMID 26079696]; temozolomide [PMID 31758290]; valproic acid [PMID 29154799].
B3GNT6 is in a complex with RORA.